Pathway figure: Interaction of p75NTR and TrkB signaling
Paper: ProNGF Induces PTEN via p75NTR to Suppress Trk-Mediated Survival Signaling in Brain Neurons. Wenyu Song, et al. J Neurosci. 2010 Nov 17;30(46):15608-15615. PMC2996105, F7
Automatic matches of the figure's words to Homo sapiens gene names (unchecked): GAB1, GRB2, PTEN, PDK1, BAD, BAX

Caption: Schematic diagram of the interaction of p75NTR and TrkB signaling. Apoptosis induced by proNGF via p75NTR requires suppression of the TrkB-induced PI3K pathway by PTEN. When PTEN is inhibited, BDNF-induced activation of Akt can inhibit apoptosis.
